MNXR199497: reaction in the MetaNetX namespace

Reaction: S-adenosyl-L-homocysteine (MNXM1102167) + grayanate (MNXM1559577) + H(+) (MNXM1) = S-adenosyl-L-methionine (MNXM1363767) + 4-O-demethylgrayanate (MNXM1559578)
Mass and charge balanced.
EC numbers: 2.1.1

The same reaction in each source database:
- MetaCyc RXN-22732: 4-O-demethylgrayanate + S-adenosyl-L-methionine => grayanate + S-adenosyl-L-homocysteine + H+
